molybdate in Faecalibacterium prausnitzii
Subsystem of OptFlux repository model iFap484, a genome-scale metabolic model of Faecalibacterium prausnitzii. It holds 1 reaction and 3 genes.

- ATP_C10H16N5O13P3 [cytosol] + H2O_H2O [cytosol] + Molybdate [extraorganism] → ADP_C10H15N5O10P2 [cytosol] + H+ [cytosol] + Phosphate_H3O4P [cytosol] + Molybdate [cytosol]. molybdate transport via ABC system (periplasm) (EC 3.6.3.29), encoded by FAEPRAA2165_01260 and FAEPRAA2165_01258 and FAEPRAA2165_01259.